MNXR108958: R04546

Reaction: chenodeoxycholoyl-CoA + propanoyl-CoA = (25R)-3alpha,7alpha-dihydroxy-5beta-cholestan-26-oyl-CoA + CoA
Not balanced or not checked.
Compounds:
- chenodeoxycholoyl-CoA (MNXM1103837; chebi:62989), C45H70N7O19P3S, charge -4, SMILES C[C@H](CCC(=O)SCCNC(=O)CCNC(=O)[C@H](O)C(C)(C)COP(=O)([O-])OP(=O)([O-])OC[C@H]1O[C@@H](N2C=NC3=C2N=CN=C3N)[C@H](O)[C@@H]1OP(=O)([O-])[O-])[C@H]1CC[C@H]2[C@@H]3[C@H](O)C[C@@H]4C[C@H](O)CC[C@]4(C)[C@H]3CC[C@]12C
- propanoyl-CoA (MNXM1364266; chebi:57392), C24H36N7O17P3S, charge -4, SMILES CCC(=O)SCCNC(=O)CCNC(=O)[C@H](O)C(C)(C)COP(=O)([O-])OP(=O)([O-])OC[C@H]1O[C@@H](N2C=NC3=C2N=CN=C3N)[C@H](O)[C@@H]1OP(=O)([O-])[O-]
- (25R)-3alpha,7alpha-dihydroxy-5beta-cholestan-26-oyl-CoA (MNXM1104095; chebi:58752), C48H76N7O19P3S, charge -4, SMILES C[C@H](CCC[C@@H](C)[C@H]1CC[C@H]2[C@@H]3[C@H](O)C[C@@H]4C[C@H](O)CC[C@]4(C)[C@H]3CC[C@]12C)C(=O)SCCNC(=O)CCNC(=O)[C@H](O)C(C)(C)COP(=O)([O-])OP(=O)([O-])OC[C@H]1O[C@@H](N2C=NC3=C2N=CN=C3N)[C@H](O)[C@@H]1OP(=O)([O-])[O-]
- CoA (MNXM727276; chebi:57287), C21H32N7O16P3S, charge -4, SMILES CC(C)(COP(=O)([O-])OP(=O)([O-])OC[C@H]1O[C@@H](N2C=NC3=C2N=CN=C3N)[C@H](O)[C@@H]1OP(=O)([O-])[O-])[C@@H](O)C(=O)NCCC(=O)NCCS

The same reaction in each source database:
- KEGG R04546: Propanoyl-CoA + Chenodeoxycholoyl-CoA <=> CoA + 3alpha,7alpha-Dihydroxy-5beta-cholestanoyl-CoA
- ModelSEED rxn03128 (R04546): Propionyl-CoA + Chenodeoxycholoyl-CoA = CoA + 3alpha,7alpha-Dihydroxy-5beta-cholestanoyl-CoA
